Cefoperazone Predicted Metabolism Pathway new (PW175994)

Organism: Homo sapiens
Category: Metabolic

Proteins:
Cytochrome P450 3A4 (CYP3A4, P08684)

Compounds and other labels in the diagram:
Cefoperazone; Liver

Description:
Metabolites of Cefoperazone are predicted with biotransformer.

References:
PMID 35536252